CYBA (Homo sapiens): relations recorded in PhosphoSitePlus

CYBA has its phosphorylation controlled by PRKCA [PMID 19948736, 20166139, 21983960, 23186163, 23312004, 24719451 and 2 more]; PRKCD [PMID 19948736, 20166139, 21983960, 23186163, 23312004, 24719451 and 2 more].